Text mining of the figure suggests these Homo sapiens genes: KLF4, CDKN1A, TCEAL1, NSG1, H3P16, CD1A, CD1B, CD1C, GDF15

Caption: Schematic diagram of cell growth inhibition induced by MCC-555 in human pancreatic cancer cells. MCC-555 inhibits cell growth via multiple pathways. In addition to Cyclin D1 down-regulation via the PPARγ-dependent pathway, KLF4 is up-regulated via the PPARγ-independent pathway that is responsible for the MCC-555-induced NAG-1 and p21 expression, leading to cell growth inhibition in human pancreatic cancer cells.
Paper: A peroxisome proliferator-activated receptor ligand MCC-555 imparts anti-proliferative response in pancreatic cancer cells by PPARgamma-independent up-regulation of KLF4. Kyung-Won Min, et al. Toxicol Appl Pharmacol. ;263(2):225-232. PMC3443873, F6
Pathway figure: Schematic diagram of cell growth inhibition induced by MCC-555 in human pancreatic cancer cells
